MNXR119957: reaction in the MetaNetX namespace

Reaction: 2-[hydroperoxy-(4-glucosyl-hydroxyphenyl)methyl]-6-hydroxy-1-benzofuran-3-one + 2 H2O = Neoisoliquiritin + 2 H2O2
Mass and charge balanced.
Compounds:
- 2-[hydroperoxy-(4-glucosyl-hydroxyphenyl)methyl]-6-hydroxy-1-benzofuran-3-one (MNXM147369; metacycM:CPD-17478), C21H22O11, charge 0, SMILES O=C1C2=CC=C(O)C=C2OC1C(OO)C1=CC=C(O[C@@H]2O[C@H](CO)[C@@H](O)[C@H](O)[C@H]2O)C=C1
- H2O (WATER; mnx:WATER), H2O, charge 0, SMILES [H]O[H]
- Neoisoliquiritin (MNXM18760; chebi:191686), C21H22O9, charge 0, SMILES O=C(/C=C/C1=CC=C(O)C=C1)C1=C(O)C=C(O[C@@H]2O[C@H](CO)[C@@H](O)[C@H](O)[C@H]2O)C=C1
- H2O2 (MNXM732620; chebi:16240), H2O2, charge 0, SMILES [H]OO[H]
EC numbers: 1.11.2

The same reaction in each source database:
- MetaCyc RXN-16232: isoliquiritigenin 4'-glucoside + 2 hydrogen peroxide => 2-[hydroperoxy-(4-glucosyl-hydroxyphenyl)methyl]-6-hydroxy-1-benzofuran-3-one + 2 H2O
- ModelSEED rxn41816: 2 H2O2 + isoliquiritigenin 4'-glucoside = 2 H2O + 2-[hydroperoxy-(4-glucosyl-hydroxyphenyl)methyl]-6-hydroxy-1-benzofuran-3-one
